(-)-Pellotine
KEGG compound C09604
Also called: Pellotine

## Properties
Formula: C13H19NO3
Exact mass: 237.1365
Mol weight: 237.29

## Classification
Phytochemical compounds > Alkaloids > Alkaloids derived from tyrosine > Isoquinoline alkaloids

## Cross-references
CAS: 83-14-7
PubChem: 11795
ChEBI: 107
KNApSAcK: C00001901
J-GLOBAL: J8.614B
